Curated chemical-gene interactions, Comparative Toxicogenomics Database (part 18 of 18)
Organism: Rattus norvegicus

- Vitamin E inhibits the reaction [the compound results in increased membrane lipid catabolic process], in Hepatocytes, Cells, Cultured (PMID 3508441)
- Vitamin E inhibits the reaction [the compound results in increased membrane lipid catabolic process], in Liver (PMID 11315500, 15900909)
- Vitamin E inhibits the reaction [the compound results in increased membrane lipid catabolic process], in Urine (PMID 11315500)
- Vitamin E inhibits the reaction [the compound results in increased membrane lipid catabolic process], in Plasma (PMID 11315500)
- the compound results in increased mitochondrial DNA replication, in Liver (PMID 26882442)
- Melatonin inhibits the reaction [the compound results in increased mitochondrial DNA replication], in Liver (PMID 26882442)
- baicalein inhibits the reaction [the compound results in decreased mitochondrion organization], in Hepatocytes, Mitochondria (PMID 33779329)
- the compound results in decreased mitochondrion organization, in Hepatocytes, Mitochondria (PMID 33779329)
- the compound results in increased necrotic cell death, in Liver (PMID 18989868, 32633567, 39736447)
- the compound results in increased necrotic cell death, in Hepatocytes (PMID 31150632, 32380060)
- crocin inhibits the reaction [the compound results in increased necrotic cell death], in Liver (PMID 32633567)
- [Diethylnitrosamine co-treated with the compound] results in increased necrotic cell death, in Liver, Hepatocytes (PMID 29923357)
- [diphenyldiselenide co-treated with diphenyldiselenide] promotes the reaction [the compound results in increased necrotic cell death], in Liver (PMID 18989868)
- [Methionine co-treated with Betaine co-treated with Choline co-treated with Folic Acid] inhibits the reaction [the compound results in increased necrotic cell death], in Liver (PMID 39736447)
- Plant Extracts inhibits the reaction [[Diethylnitrosamine co-treated with the compound] results in increased necrotic cell death], in Liver, Hepatocytes (PMID 29923357)
- schizandrin B inhibits the reaction [the compound results in increased necrotic cell death], in Hepatocytes (PMID 31150632)
- Silymarin inhibits the reaction [[Diethylnitrosamine co-treated with the compound] results in increased necrotic cell death], in Liver, Hepatocytes (PMID 29923357)
- thymoquinone inhibits the reaction [[Diethylnitrosamine co-treated with the compound] results in increased necrotic cell death], in Liver, Hepatocytes (PMID 29923357)
- the compound results in decreased negative regulation of blood circulation, in Liver (PMID 30783172)
- Y 27632 inhibits the reaction [the compound results in increased negative regulation of blood circulation], in Kidney (PMID 30783172)
- the compound results in increased negative regulation of glutathione peroxidase activity, in Liver (PMID 27758841, 29129047, 29251412)
- Limonene inhibits the reaction [the compound results in increased negative regulation of glutathione peroxidase activity], in Liver (PMID 29251412)
- Nitroglycerin inhibits the reaction [the compound results in increased negative regulation of glutathione peroxidase activity], in Liver (PMID 27758841)
- Plant Extracts inhibits the reaction [the compound results in increased negative regulation of glutathione peroxidase activity], in Liver (PMID 29129047)
- Silymarin inhibits the reaction [the compound results in increased negative regulation of glutathione peroxidase activity], in Liver (PMID 29129047)
- the compound results in increased negative regulation of hydrogen peroxide catabolic process, in Liver (PMID 30578595)
- Oils, Volatile inhibits the reaction [the compound results in increased negative regulation of hydrogen peroxide catabolic process], in Liver (PMID 30578595)
- the compound results in increased negative regulation of multicellular organism growth, in Body Regions (PMID 29129047, 34990082)
- Plant Extracts inhibits the reaction [the compound results in increased negative regulation of multicellular organism growth], in Body Regions (PMID 29129047)
- Silymarin inhibits the reaction [the compound results in increased negative regulation of multicellular organism growth], in Body Regions (PMID 29129047)
- the compound results in increased negative regulation of superoxide dismutase activity, in Liver (PMID 29129047, 29251412, 30578595)
- Dimethyl Fumarate inhibits the reaction [the compound results in increased negative regulation of superoxide dismutase activity], in Liver (PMID 30703375)
- Limonene inhibits the reaction [the compound results in increased negative regulation of superoxide dismutase activity], in Liver (PMID 29251412)
- Oils, Volatile inhibits the reaction [the compound results in increased negative regulation of superoxide dismutase activity], in Liver (PMID 30578595)
- Plant Extracts inhibits the reaction [the compound results in increased negative regulation of superoxide dismutase activity], in Liver (PMID 29129047)
- Silymarin inhibits the reaction [the compound results in increased negative regulation of superoxide dismutase activity], in Liver (PMID 29129047)
- the compound affects nitric oxide biosynthetic process, in Liver (PMID 23262250)
- the compound results in increased nitric oxide biosynthetic process, in Liver (PMID 26929000)
- Resveratrol promotes the reaction [the compound affects nitric oxide biosynthetic process], in Liver (PMID 23262250)
- Telmisartan inhibits the reaction [the compound results in increased nitric oxide biosynthetic process], in Liver (PMID 26929000)
- the compound affects nitric oxide metabolic process, in Hippocampus (PMID 22354081)
- the compound affects nitric oxide metabolic process, in Liver (PMID 29233029)
- [the compound affects nitric oxide metabolic process] which results in increased abundance of Nitric Oxide, in Liver (PMID 29233029)
- Thioctic Acid inhibits the reaction [[the compound affects nitric oxide metabolic process] which results in increased abundance of Nitric Oxide], in Liver (PMID 29233029)
- 3,7,11,15-tetramethyl-2,4,6,10,14-hexadecapentaenoic acid inhibits the reaction [the compound results in increased ornithine carbamoyltransferase activity], in Serum (PMID 1711115)
- the compound results in increased ornithine carbamoyltransferase activity, in Serum (PMID 1711115)
- Anthocyanins inhibits the reaction [the compound results in decreased peroxidase activity], in Kidney (PMID 30825423)
- the compound results in decreased peroxidase activity, in Kidney (PMID 30825423)
- the compound affects positive regulation of angiogenesis, in Liver (PMID 23845850)
- Curcumin inhibits the reaction [the compound affects positive regulation of angiogenesis], in Liver (PMID 23845850)
- the compound results in increased positive regulation of apoptotic process, in Liver (PMID 12706302)
- the compound results in increased positive regulation of cellular extravasation, in Liver, Leukocytes (PMID 27590029, 30578595)
- Colforsin inhibits the reaction [the compound results in increased positive regulation of cellular extravasation], in Liver, Leukocytes (PMID 27590029)
- Oils, Volatile inhibits the reaction [the compound results in increased positive regulation of cellular extravasation], in Liver, Leukocytes (PMID 30578595)
- Aspirin inhibits the reaction [the compound results in increased positive regulation of collagen biosynthetic process], in Liver (PMID 21360558)
- [the compound co-treated with Ethanol] results in increased positive regulation of collagen biosynthetic process, in Liver (PMID 30543783)
- the compound results in increased positive regulation of collagen biosynthetic process, in Liver (PMID 21360558, 29251412, 30703375)
- Dimethyl Fumarate inhibits the reaction [the compound results in increased positive regulation of collagen biosynthetic process], in Liver (PMID 30703375)
- Ibuprofen inhibits the reaction [the compound results in increased positive regulation of collagen biosynthetic process], in Liver (PMID 21360558)
- Limonene inhibits the reaction [the compound results in increased positive regulation of collagen biosynthetic process], in Liver (PMID 29251412)
- methyl ferulate inhibits the reaction [[the compound co-treated with Ethanol] results in increased positive regulation of collagen biosynthetic process], in Liver (PMID 30543783)
- the compound results in increased positive regulation of ERK1 and ERK2 cascade, in Kidney (PMID 24975872)
- puerarin inhibits the reaction [the compound results in increased positive regulation of ERK1 and ERK2 cascade], in Kidney (PMID 24975872)
- the compound results in increased positive regulation of extracellular matrix constituent secretion, in Liver (PMID 27818223)
- hesperetin analog inhibits the reaction [the compound results in increased positive regulation of extracellular matrix constituent secretion], in Liver (PMID 27818223)
- the compound results in decreased positive regulation of glutathione peroxidase activity, in Liver (PMID 25448286, 27590029)
- the compound results in decreased positive regulation of glutathione peroxidase activity, in Kidney (PMID 24975872)
- Colforsin inhibits the reaction [the compound results in decreased positive regulation of glutathione peroxidase activity], in Liver (PMID 27590029)
- puerarin inhibits the reaction [the compound results in decreased positive regulation of glutathione peroxidase activity], in Kidney (PMID 24975872)
- [Taurine co-treated with epigallocatechin gallate co-treated with Genistein] inhibits the reaction [the compound results in decreased positive regulation of glutathione peroxidase activity], in Liver (PMID 25448286)
- the compound affects positive regulation of hepatic stellate cell activation, in Liver (PMID 23845850)
- [the compound co-treated with Ethanol] results in increased positive regulation of hepatic stellate cell activation, in Liver, Hepatic Stellate Cells (PMID 30543783)
- the compound results in increased positive regulation of hepatic stellate cell activation, in Liver (PMID 30703375)
- the compound results in increased positive regulation of hepatic stellate cell activation, in Liver, Hepatic Stellate Cells (PMID 34990082)
- Curcumin inhibits the reaction [the compound affects positive regulation of hepatic stellate cell activation], in Liver (PMID 23845850)
- Dimethyl Fumarate inhibits the reaction [the compound results in increased positive regulation of hepatic stellate cell activation], in Liver (PMID 30703375)
- methyl ferulate inhibits the reaction [[the compound co-treated with Ethanol] results in increased positive regulation of hepatic stellate cell activation], in Liver, Hepatic Stellate Cells (PMID 30543783)
- perfluorooctane sulfonic acid promotes the reaction [the compound results in increased positive regulation of hepatic stellate cell activation], in Liver, Hepatic Stellate Cells (PMID 34990082)
- the compound results in increased positive regulation of I-kappaB kinase/NF-kappaB signaling, in Liver (PMID 30703375)
- Dimethyl Fumarate inhibits the reaction [the compound results in increased positive regulation of I-kappaB kinase/NF-kappaB signaling], in Liver (PMID 30703375)
- the compound results in increased positive regulation of inflammatory response, in Liver (PMID 26862777)
- Ramipril inhibits the reaction [the compound results in increased positive regulation of inflammatory response], in Liver (PMID 26862777)
- the compound affects positive regulation of interleukin-1 beta production, in Hippocampus (PMID 22354081)
- the compound results in increased positive regulation of myosin light chain kinase activity, in Kidney (PMID 30783172)
- Y 27632 inhibits the reaction [the compound results in increased positive regulation of myosin light chain kinase activity], in Kidney (PMID 30783172)
- the compound affects positive regulation of necrotic cell death, in Liver (PMID 22363424)
- the compound results in increased positive regulation of necrotic cell death, in Hepatocytes (PMID 17383642)
- the compound results in increased positive regulation of necrotic cell death, in Liver (PMID 30578595, 30703375)
- Dimethyl Fumarate inhibits the reaction [the compound results in increased positive regulation of necrotic cell death], in Liver (PMID 30703375)
- Oils, Volatile inhibits the reaction [the compound results in increased positive regulation of necrotic cell death], in Liver (PMID 30578595)
- the compound results in increased positive regulation of NF-kappaB transcription factor activity, in Kidney (PMID 24975872)
- puerarin inhibits the reaction [the compound results in increased positive regulation of NF-kappaB transcription factor activity], in Kidney (PMID 24975872)
- the compound results in increased positive regulation of nitric oxide biosynthetic process, in Liver (PMID 30703375)
- Dimethyl Fumarate inhibits the reaction [the compound results in increased positive regulation of nitric oxide biosynthetic process], in Liver (PMID 30703375)
- the compound results in increased positive regulation of protein export from nucleus, in Liver, Hepatocytes (PMID 34990082)
- [the compound results in increased positive regulation of protein export from nucleus] which affects the localization of HMGB1 protein, in Liver, Hepatocytes (PMID 34990082)
- perfluorooctane sulfonic acid promotes the reaction [the compound results in increased positive regulation of protein export from nucleus], in Liver, Hepatocytes (PMID 34990082)
- perfluorooctane sulfonic acid promotes the reaction [[the compound results in increased positive regulation of protein export from nucleus] which affects the localization of HMGB1 protein], in Liver, Hepatocytes (PMID 34990082)
- Aspirin inhibits the reaction [the compound results in increased positive regulation of protein import into nucleus], in Liver (PMID 21360558)
- Aspirin inhibits the reaction [[the compound results in increased positive regulation of protein import into nucleus] which affects the localization of RELA protein], in Liver (PMID 21360558)
- the compound results in increased positive regulation of protein import into nucleus, in Liver (PMID 21360558)
- [the compound results in increased positive regulation of protein import into nucleus] which affects the localization of RELA protein, in Liver (PMID 21360558)
- Ibuprofen inhibits the reaction [the compound results in increased positive regulation of protein import into nucleus], in Liver (PMID 21360558)
- Ibuprofen inhibits the reaction [[the compound results in increased positive regulation of protein import into nucleus] which affects the localization of RELA protein], in Liver (PMID 21360558)
- the compound results in increased positive regulation of reactive oxygen species biosynthetic process, in Liver (PMID 26862777)
- the compound results in increased positive regulation of reactive oxygen species biosynthetic process, in Kidney (PMID 24975872)
- puerarin inhibits the reaction [the compound results in increased positive regulation of reactive oxygen species biosynthetic process], in Kidney (PMID 24975872)
- Ramipril inhibits the reaction [the compound results in increased positive regulation of reactive oxygen species biosynthetic process], in Liver (PMID 26862777)
- the compound results in decreased positive regulation of superoxide dismutase activity, in Liver (PMID 25410024, 25448286, 25450236)
- the compound results in decreased positive regulation of superoxide dismutase activity, in Kidney (PMID 24975872)
- isoliquiritigenin inhibits the reaction [the compound results in increased positive regulation of superoxide dismutase activity], in Liver (PMID 25450236)
- Lipids promotes the reaction [sesamol inhibits the reaction [the compound results in decreased positive regulation of superoxide dismutase activity]], in Liver (PMID 25410024)
- puerarin inhibits the reaction [the compound results in decreased positive regulation of superoxide dismutase activity], in Kidney (PMID 24975872)
- sesamol inhibits the reaction [the compound results in decreased positive regulation of superoxide dismutase activity], in Liver (PMID 25410024)
- Silymarin inhibits the reaction [the compound results in decreased positive regulation of superoxide dismutase activity], in Liver (PMID 25410024)
- [Taurine co-treated with epigallocatechin gallate co-treated with Genistein] inhibits the reaction [the compound results in decreased positive regulation of superoxide dismutase activity], in Liver (PMID 25448286)
- the compound results in increased protein oxidation, in Liver (PMID 30719803)
- Rivaroxaban inhibits the reaction [the compound results in increased protein oxidation], in Liver (PMID 30719803)
- [the compound affects regulation of cholesterol metabolic process] which results in increased abundance of Cholesterol, in Serum (PMID 31918260)
- [the compound affects regulation of cholesterol metabolic process] which results in increased abundance of Cholesterol, HDL, in Serum (PMID 31918260)
- [the compound affects regulation of cholesterol metabolic process] which results in increased abundance of Cholesterol, LDL, in Serum (PMID 31918260)
- Glycyrrhizic Acid inhibits the reaction [[the compound affects regulation of cholesterol metabolic process] which results in increased abundance of Cholesterol], in Serum (PMID 31918260)
- Glycyrrhizic Acid inhibits the reaction [[the compound affects regulation of cholesterol metabolic process] which results in increased abundance of Cholesterol, HDL], in Serum (PMID 31918260)
- Glycyrrhizic Acid inhibits the reaction [[the compound affects regulation of cholesterol metabolic process] which results in increased abundance of Cholesterol, LDL], in Serum (PMID 31918260)
- Silybin inhibits the reaction [[the compound affects regulation of cholesterol metabolic process] which results in increased abundance of Cholesterol], in Serum (PMID 31918260)
- Silybin inhibits the reaction [[the compound affects regulation of cholesterol metabolic process] which results in increased abundance of Cholesterol, HDL], in Serum (PMID 31918260)
- Silybin inhibits the reaction [[the compound affects regulation of cholesterol metabolic process] which results in increased abundance of Cholesterol, LDL], in Serum (PMID 31918260)
- the compound affects regulation of collagen metabolic process, in Liver (PMID 22223197)
- the compound affects regulation of mitochondrial membrane potential, in Liver, Mitochondria (PMID 37009719)
- [raspberry ketone co-treated with Resveratrol] inhibits the reaction [the compound affects regulation of mitochondrial membrane potential], in Liver, Mitochondria (PMID 37009719)
- raspberry ketone inhibits the reaction [the compound affects regulation of mitochondrial membrane potential], in Liver, Mitochondria (PMID 37009719)
- Resveratrol inhibits the reaction [the compound affects regulation of mitochondrial membrane potential], in Liver, Mitochondria (PMID 37009719)
- the compound affects regulation of phosphatidylinositol 3-kinase activity, in Liver (PMID 23500774)
- puerarin inhibits the reaction [the compound affects regulation of phosphatidylinositol 3-kinase activity], in Liver (PMID 23500774)
- [the compound affects regulation of triglyceride metabolic process] which results in increased abundance of Triglycerides, in Serum (PMID 31918260)
- Glycyrrhizic Acid inhibits the reaction [[the compound affects regulation of triglyceride metabolic process] which results in increased abundance of Triglycerides], in Serum (PMID 31918260)
- Silybin inhibits the reaction [[the compound affects regulation of triglyceride metabolic process] which results in increased abundance of Triglycerides], in Serum (PMID 31918260)
- the compound affects response to oxidative stress, in Hippocampus (PMID 22354081)
- the compound affects response to toxic substance, in Liver (PMID 23500774)
- puerarin inhibits the reaction [the compound affects response to toxic substance], in Liver (PMID 23500774)
- the compound affects superoxide anion generation, in Liver (PMID 23262250)
- Resveratrol inhibits the reaction [the compound affects superoxide anion generation], in Liver (PMID 23262250)
- allyl isothiocyanate inhibits the reaction [the compound results in increased superoxide dismutase activity], in Liver (PMID 27241356)
- Anthocyanins inhibits the reaction [the compound results in decreased superoxide dismutase activity], in Kidney (PMID 30825423)
- boldine inhibits the reaction [the compound results in decreased superoxide dismutase activity], in Liver (PMID 38500399)
- [the compound co-treated with Diethylnitrosamine] results in decreased superoxide dismutase activity, in Liver (PMID 28935427)
- the compound results in decreased superoxide dismutase activity, in Liver (PMID 22989100, 24144775, 24293383)
- the compound results in decreased superoxide dismutase activity, in Kidney (PMID 25899501, 30825423)
- the compound results in increased superoxide dismutase activity, in Liver (PMID 27241356)
- crocin inhibits the reaction [the compound results in decreased superoxide dismutase activity], in Kidney (PMID 25899501)
- diallyl disulfide inhibits the reaction [the compound results in decreased superoxide dismutase activity], in Liver (PMID 24293383)
- [Diethylnitrosamine co-treated with the compound] results in decreased superoxide dismutase activity, in Liver (PMID 29923357)
- Fish Oils inhibits the reaction [the compound results in decreased superoxide dismutase activity], in Liver (PMID 24144775)
- Hesperidin inhibits the reaction [[the compound co-treated with Diethylnitrosamine] results in decreased superoxide dismutase activity], in Liver (PMID 28935427)
- [Methionine co-treated with Betaine co-treated with Choline co-treated with Folic Acid] inhibits the reaction [the compound results in decreased superoxide dismutase activity], in Liver (PMID 39736447)
- olmesartan inhibits the reaction [Fish Oils inhibits the reaction [the compound results in decreased superoxide dismutase activity]], in Liver (PMID 24144775)
- Plant Extracts inhibits the reaction [[Diethylnitrosamine co-treated with the compound] results in decreased superoxide dismutase activity], in Liver (PMID 29923357)
- Quercetin inhibits the reaction [the compound results in decreased superoxide dismutase activity], in Liver (PMID 22989100)
- schizandrin B inhibits the reaction [the compound results in decreased superoxide dismutase activity], in Liver (PMID 31150632)
- Silymarin inhibits the reaction [the compound results in decreased superoxide dismutase activity], in Liver (PMID 38500399)
- Silymarin inhibits the reaction [[Diethylnitrosamine co-treated with the compound] results in decreased superoxide dismutase activity], in Liver (PMID 29923357)
- Telmisartan inhibits the reaction [the compound results in decreased superoxide dismutase activity], in Liver (PMID 26929000)
- thymoquinone inhibits the reaction [[Diethylnitrosamine co-treated with the compound] results in decreased superoxide dismutase activity], in Liver (PMID 29923357)
- almond oil inhibits the reaction [the compound results in increased triglyceride biosynthetic process], in Serum (PMID 27623180)
- the compound results in increased triglyceride biosynthetic process, in Serum (PMID 26929000, 27623180)
- Telmisartan inhibits the reaction [the compound results in increased triglyceride biosynthetic process], in Serum (PMID 26929000)
- [the compound affects triglyceride homeostasis] which results in increased abundance of Triglycerides, in Serum (PMID 27185181)
- the compound results in decreased triglyceride homeostasis, in Serum (PMID 27590029)
- the compound results in decreased triglyceride homeostasis, in Liver (PMID 29129047)
- [the compound results in decreased triglyceride homeostasis] which results in increased abundance of Triglycerides, in Serum (PMID 27590029)
- [the compound results in decreased triglyceride homeostasis] which results in increased abundance of Triglycerides, in Liver (PMID 29129047)
- Colforsin inhibits the reaction [the compound results in decreased triglyceride homeostasis], in Serum (PMID 27590029)
- Colforsin inhibits the reaction [[the compound results in decreased triglyceride homeostasis] which results in increased abundance of Triglycerides], in Serum (PMID 27590029)
- esculetin inhibits the reaction [[the compound affects triglyceride homeostasis] which results in increased abundance of Triglycerides], in Serum (PMID 27185181)
- Hymecromone inhibits the reaction [[the compound affects triglyceride homeostasis] which results in increased abundance of Triglycerides], in Serum (PMID 27185181)
- Plant Extracts inhibits the reaction [the compound results in decreased triglyceride homeostasis], in Liver (PMID 29129047)
- Plant Extracts inhibits the reaction [[the compound results in decreased triglyceride homeostasis] which results in increased abundance of Triglycerides], in Liver (PMID 29129047)
- scoparone inhibits the reaction [[the compound affects triglyceride homeostasis] which results in increased abundance of Triglycerides], in Serum (PMID 27185181)
- Silymarin inhibits the reaction [the compound results in decreased triglyceride homeostasis], in Liver (PMID 29129047)
- Silymarin inhibits the reaction [[the compound results in decreased triglyceride homeostasis] which results in increased abundance of Triglycerides], in Liver (PMID 29129047)
- the compound affects triglyceride metabolic process, in Plasma (PMID 23374533, 37009719)
- [the compound affects triglyceride metabolic process] which results in increased abundance of Triglycerides, in Plasma (PMID 23374533, 37009719)
- [Folic Acid co-treated with Melatonin] inhibits the reaction [[the compound affects triglyceride metabolic process] which results in increased abundance of Triglycerides], in Plasma (PMID 23374533)
- Folic Acid inhibits the reaction [[the compound affects triglyceride metabolic process] which results in increased abundance of Triglycerides], in Plasma (PMID 23374533)
- [raspberry ketone co-treated with Resveratrol] inhibits the reaction [[the compound affects triglyceride metabolic process] which results in increased abundance of Triglycerides], in Plasma (PMID 37009719)
- Resveratrol inhibits the reaction [[the compound affects triglyceride metabolic process] which results in increased abundance of Triglycerides], in Plasma (PMID 37009719)
- Anthocyanins inhibits the reaction [the compound results in increased urate biosynthetic process], in Serum (PMID 30825423)
- the compound results in increased urate biosynthetic process, in Serum (PMID 30825423)
- Anthocyanins inhibits the reaction [the compound affects urate metabolic process], in Serum (PMID 30825423)
- the compound affects urate metabolic process, in Serum (PMID 30825423)
- the compound affects urea metabolic process, in Plasma (PMID 23374533)
- [the compound affects urea metabolic process] which results in increased abundance of Urea, in Plasma (PMID 23374533)
- [Folic Acid co-treated with Melatonin] inhibits the reaction [[the compound affects urea metabolic process] which results in increased abundance of Urea], in Plasma (PMID 23374533)
- Folic Acid inhibits the reaction [[the compound affects urea metabolic process] which results in increased abundance of Urea], in Plasma (PMID 23374533)
- [the compound co-treated with baicalein] results in increased vacuole organization, in Hepatocytes (PMID 33779329)
- the compound results in increased vacuole organization, in Hepatocytes (PMID 33779329)
- the compound results in increased vacuole organization, in Liver (PMID 32633567)
- the compound inhibits the reaction [Acetylcholine affects vasodilation], in Liver (PMID 23262250)
- Resveratrol inhibits the reaction [the compound inhibits the reaction [Acetylcholine affects vasodilation]], in Liver (PMID 23262250)

Compound: Carbon Tetrachloride (MeSH D002251)
